5-amino-7-(2-phenylethyl)-2-(2-furyl)pyrazolo(4,3-e)-1,2,4-triazolo(1,5-c)pyrimidine
Rattus norvegicus, Comparative Toxicogenomics Database, MeSH C098657

5-amino-7-(2-phenylethyl)-2-(2-furyl)pyrazolo(4,3-e)-1,2,4-triazolo(1,5-c)pyrimidine results in decreased activity of protein:
- Adra2a (PMID 16595736)

Interactions in context:
- 5-amino-7-(2-phenylethyl)-2-(2-furyl)pyrazolo(4,3-e)-1,2,4-triazolo(1,5-c)pyrimidine binds to and results in decreased activity of ADORA2A protein (PMID 19749167, 19958787)
- [5-amino-7-(2-phenylethyl)-2-(2-furyl)pyrazolo(4,3-e)-1,2,4-triazolo(1,5-c)pyrimidine results in decreased activity of ADRA2A protein] which results in decreased susceptibility to Clonidine (PMID 16595736, 17934014)
- 5-amino-7-(2-phenylethyl)-2-(2-furyl)pyrazolo(4,3-e)-1,2,4-triazolo(1,5-c)pyrimidine inhibits the reaction [Haloperidol results in increased expression of PENK mRNA] (PMID 12834887)
- 8-(4-methoxyphenyl)-4-oxo-4,6,7,8-tetrahydroimidazo(2,1-c)(1,2,4)triazine-3-carbohydrazide promotes the reaction [5-amino-7-(2-phenylethyl)-2-(2-furyl)pyrazolo(4,3-e)-1,2,4-triazolo(1,5-c)pyrimidine binds to and results in decreased activity of SMAD3 protein] (PMID 22063920)
